Pathway figure: Chemokine Fractalkine and Non-Obstructive Coronary Artery Disease—Is There a Link?
Paper: Chemokine Fractalkine and Non-Obstructive Coronary Artery Disease—Is There a Link?. Aleksandra Stangret, et al. Int J Mol Sci. 2024 Apr;25(7):3885. PMC11012077, F2
Automatic matches of the figure's words to Homo sapiens gene names (unchecked): VCAM1, ICAM1, CX3CL1, CX3CR1, RELA, RELB

Caption: Fractalkine role in the pathomechanisms of NO-CAD. Main leading causes of NO-CAD are coronary microvascular dysfunction (CMD), atherosclerotic changes within the coronary microcirculation and inflammation, which underlies these processes. In an inflamed endothelium there is an increased production of FKN/CX3CL1, which activates multiple intracellular signaling pathways via its receptor CX3CR1. FKN/CX3CL1 can bind to CX3CR1 expressed by monocytes, T lymphocytes and natural killer cells acting as a specific adhesion molecule, attracting these cells to the artery wall inflammatory process []. Monocyte adhesion to the endothelium is an initial stage of atherosclerosis. Recruited monocytes then transform into macrophages, engulf lipids, and exhibit morphological features of foam cells []. CX3CL1/CX3CR1 interactions regulate cell migration and proliferation through the Pl3K/Act signaling pathway. FKN/CX3CL1 induces vascular dysfunction by stimulating vascular ROS resulting in reduced NO bioavailability []. The decreased production of NO by impaired ECs increases collagen deposition, reduces angiogenesis and promotes the conversion of ECs into mesenchymal cells, leading to microvascular rarefaction []. Endothelial activation—defined by endothelial expression of VCAM-1, ICAM-1, P-selectin, E-selectin—is mainly due to activation of the NF-κB signaling cascade. NFĸB controls expression of FKN/CX3CL1 []. NFĸB can be activated through classical complex (IKKα/β/γ) and alternative pathways (NIK-mediated activation of IKKα). In the classical pathway, NFĸB dimers RelA/p50 are released from NFĸB inhibitors (IĸB). The non-classical pathway is activated by factors of TNF receptor (TNFR) superfamily members (TNFRSF). Direct activation of NFĸB-inducing kinase (NIK) phosphorylates an IKKα, which in turn leads to the liberation of the RelB/p52 complex []. In hypoxia, FKN/CX3CL1, which causes the adhesion of CX3CR1 expressing immune cells to ECs, leads to EC dysfunction and the initiation of a perivascular inflammatory response. Hypoxia and TNF-α increase hypoxia-inducible factor-1α (HIF-1α) expression via activation of the NFĸB classical pathway []. The figure was created in BioRender.com, accessed on 27 March 2024.
